MNXR152190: Murein crosslinking transpeptidase 1A:(A2pm->D-ala) (periplasm)

Reaction: 2 D-alanine (MNXM1105731) + three disacharide linked murein units (pentapeptide crosslinked tetrapeptide (A2pm->D-ala) tetrapeptide corsslinked tetrapeptide (A2pm->D-ala)) (middle of chain) (MNXM87121) = 6 H(+) (MNXM1) + Three linked disacharide pentapeptide murein units (uncrosslinked, middle of chain) (MNXM740231)
Mass and charge balanced.
Compounds:
- D-alanine (MNXM1105731; chebi:57416), C3H7NO2, charge 0, SMILES C[C@@H]([NH3+])C(=O)[O-]
- three disacharide linked murein units (pentapeptide crosslinked tetrapeptide (A2pm->D-ala) tetrapeptide corsslinked tetrapeptide (A2pm->D-ala)) (middle of chain) (MNXM87121; metacycM:CPD0-2296), C114H178N22O59, charge 0, SMILES CC(=O)NC1=COC(CO)C2OC3OC(CO)C(OC4OC(CO)C5OC6OC(CO)C(OC7OC(CO)C(OC8OC(CO)C(O)C(O)C8NC(C)=O)C(OC(C)C(=O)NC(C)C(=O)NC(CCC(=O)O)C(=O)NC(CCCC(N)C(=O)O)C(=O)NC(C)C(=O)NC(C(=O)O)CCCC(NC(=O)C(CCC(=O)O)NC(=O)C(C)NC(=O)C(C)OC5C4NC(C)=O)C(=O)NC(C)C(=O)NC(C(=O)O)CCCC(C(=O)NC(C)C(=O)NC(C)C(=O)O)NC(=O)C(CCC(=O)O)NC(=O)C(C)NC(=O)C(C)OC12)C7NC(C)=O)C(O)C6NC(C)=O)C(O)C3NC(C)=O
- H(+) (MNXM1; mnx:PROTON), H, charge 1, SMILES [H+]
- Three linked disacharide pentapeptide murein units (uncrosslinked, middle of chain) (MNXM740231; biggM:murein5p5p5p), C120H186N24O63, charge -6, SMILES CC(=O)NC1=COC(CO)C(OC2OC(CO)C(OC3OC(CO)C(OC4OC(CO)C(OC5OC(CO)C(OC6OC(CO)C(O)C(O)C6NC(C)=O)C(OC(C)C(=O)NC(C)C(=O)NC(CCC(=O)[O-])C(=O)NC(CCCC([NH3+])C(=O)[O-])C(=O)NC(C)C(=O)NC(C)C(=O)[O-])C5NC(C)=O)C(O)C4NC(C)=O)C(OC(C)C(=O)NC(C)C(=O)NC(CCC(=O)[O-])C(=O)NC(CCCC([NH3+])C(=O)[O-])C(=O)NC(C)C(=O)NC(C)C(=O)[O-])C3NC(C)=O)C(O)C2NC(C)=O)C1OC(C)C(=O)NC(C)C(=O)NC(CCC(=O)[O-])C(=O)NC(CCCC([NH3+])C(=O)[O-])C(=O)NC(C)C(=O)NC(C)C(=O)[O-]

The same reaction in each source database:
- BiGG MCTP2Aex (Murein crosslinking transpeptidase 1A:(A2pm->D-ala) (periplasm)): 2 D-Alanine + Three disacharide linked murein units (pentapeptide crosslinked tetrapeptide (A2pm->D-ala) tetrapeptide corsslinked tetrapeptide (A2pm->D-ala)) (middle of chain) = Three linked disacharide pentapeptide murein units (uncrosslinked, middle of chain)
- BiGG MCTP2App (Murein crosslinking transpeptidase 1A:(A2pm->D-ala) (periplasm)): 2 D-Alanine + Three disacharide linked murein units (pentapeptide crosslinked tetrapeptide (A2pm->D-ala) tetrapeptide corsslinked tetrapeptide (A2pm->D-ala)) (middle of chain) = Three linked disacharide pentapeptide murein units (uncrosslinked, middle of chain)
